A KEGG ortholog group

Reactions catalysed
  (S)-Ureidoglycolate + H2O <=> Glyoxylate + 2 Ammonia + CO2 (R00469)

Pathways
  Purine metabolism (map00230)
  Metabolic pathways (map01100)
  Microbial metabolism in diverse environments (map01120)

Functional classification
  Enzymes > 3. Hydrolases > 3.5  Acting on carbon-nitrogen bonds, other than peptide bonds > 3.5.1  In linear amides > 3.5.1.116  this ortholog

Name of this ortholog: ureidoglycolate amidohydrolase
KEGG ortholog K18151
Symbol: UAH
EC: 3.5.1.116

Genes in model organisms
  Arabidopsis thaliana (thale cress): UAH
  Oryza sativa japonica (Japanese rice): OsJ_36749

References
  Werner AK et al. Ureide catabolism in Arabidopsis thaliana and Escherichia coli. Nat Chem Biol 6:19-21 (2010) PMID:19935661
